Phenylpropanoid biosynthesis in an organism that the file does not name
Subsystem of OptFlux repository model iCM925, a genome-scale metabolic model of an organism that the file does not name. It holds 1 reaction and 3 genes.

1. Beta-D-Glucosyl-2-coumarinate glucohydrolase, EC 3.2.1.21
   bdg2hc + h2o -> 2coum + glc-D + h  (cytoplasm)
   Genes: Cbei_4566 or Cbei_1477 or Cbei_3814